Organism: Homo sapiens
Assembly: Heterotrimer

Components:
IL10RB (Interleukin-10 receptor subunit beta, UniProt Q08334), 1 copy
IFNLR1 (Interferon lambda receptor 1, UniProt Q8IU57), 1 copy
IFNL2 (Interferon lambda-2, UniProt Q8IZJ0), 1 copy

Evidence: biological system reconstruction evidence based on inference from background scientific knowledge used in manual assertion (ECO:0005547)
References: PMID 30936491

Complex: Interferon lambda receptor-ligand complex, IFNL2 variant
Complex Portal accession: CPX-6012
Also called: Type III IFN receptor-ligand complex; Interferon lambda receptor-ligand complex; IFNLR complex; Type III interferon receptor-ligand complex

Receptor-ligand complex whose formation is triggered in response to viral infection to engage downstream signalling pathways that activate anti-viral responses. Following complex assembly TYK2 (P29597) and/or members of the JAK family of tyrosine-protein kinases are activated by reciprocal transphosphorylation. Subsequently, they phosphorylate several tyrosine residues in the membrane-distal, intracellular domains of IFNLR1 and IL10RB, which, in turn, recruit further effector proteins that propagate downstream signalling.

Properties: There are three different types of IFNs (I–III). Type III IFNs (lambda) comprise IFNL1-4. IFNLR1 and IL10RB are present as monomers at the plasma membrane of unstimulated cells. Upon stimulus induction (e.g. viral infection), type III IFNs bind IFNLR1 and IL10RB triggering the formation of an active signalling complex.

Gene Ontology: cellular response to virus (GO:0098586); type III interferon receptor activity (GO:0034348); protein tyrosine kinase activity (GO:0004713); type III interferon signaling pathway (GO:0038196)